DZIP1
Organism: Homo sapiens

Complexes listed under this subunit:
1. DZIP1-IFT88 complex: IFT88, DZIP1 [CORUM; PMID 22863007]
2. CEP164-DZIP1 complex: DZIP1, CEP164 [CORUM; PMID 23955340]